# apyrase
KEGG ortholog K14641
Symbol: APY
EC: 3.6.1.5

[Reactions catalysed]
- ATP + H2O <=> ADP + Orthophosphate (R00086)
- ADP + H2O <=> AMP + Orthophosphate (R00122)
- UDP + H2O <=> UMP + Orthophosphate (R00155)
- UTP + H2O <=> UDP + Orthophosphate (R00159)
- GDP + H2O <=> GMP + Orthophosphate (R00328)
- GTP + H2O <=> GDP + Orthophosphate (R00335)
- CDP + H2O <=> CMP + Orthophosphate (R00514)
- CTP + H2O <=> CDP + Orthophosphate (R00569)
- ITP + H2O <=> IDP + Orthophosphate (R00719)
- IDP + H2O <=> IMP + Orthophosphate (R00961)
- dTDP + H2O <=> dTMP + Orthophosphate (R02092)
- dTTP + H2O <=> dTDP + Orthophosphate (R02095)

[Pathways]
- Purine metabolism (map00230)
- Pyrimidine metabolism (map00240)
- Metabolic pathways (map01100)
- Biosynthesis of secondary metabolites (map01110)
- Nucleotide metabolism (map01232)

[Functional classification]
- Enzymes > 3. Hydrolases > 3.6  Acting on acid anhydrides > 3.6.1  In phosphorus-containing anhydrides > 3.6.1.5  apyrase

[Genes in model organisms]
- Arabidopsis thaliana (thale cress): APY1, APY2
- Oryza sativa japonica (Japanese rice): ADPase, 4349643, 4349645, 4349647, 4350420, 4350421

[Cross-references]
- GO: 0043262

[References]
- Wu J et al. Apyrases (nucleoside triphosphate-diphosphohydrolases) play a key role in growth control in Arabidopsis. Plant Physiol 144:961-75 (2007) doi:10.1104/pp.107.097568
